A KEGG ortholog group

This ortholog is (+)-larreatricin hydroxylase.
KEGG ortholog K29184
EC: 1.14.99.47
